Organism: Homo sapiens
Source: UniProt keyword, keyword

Members (169):
IGHA1, IGHA2, IGHD, IGHD1-1, IGHE, IGHG1, IGHG2, IGHG3, IGHG4, IGHJ1, IGHM, IGHV1-18, IGHV1-2, IGHV1-24, IGHV1-3, IGHV1-38-4, IGHV1-45, IGHV1-46, IGHV1-58, IGHV1-69, IGHV1-69-2, IGHV1-69D, IGHV1-8, IGHV2-26, IGHV2-5, IGHV2-70, IGHV2-70D, IGHV3-11, IGHV3-13, IGHV3-15, IGHV3-16, IGHV3-20, IGHV3-21, IGHV3-23, IGHV3-30, IGHV3-30-3, IGHV3-30-5, IGHV3-33, IGHV3-35, IGHV3-38, IGHV3-38-3, IGHV3-43, IGHV3-43D, IGHV3-48, IGHV3-49, IGHV3-53, IGHV3-64, IGHV3-64D, IGHV3-66, IGHV3-7
IGHV3-72, IGHV3-73, IGHV3-74, IGHV3-9, IGHV4-28, IGHV4-30-2, IGHV4-30-4, IGHV4-31, IGHV4-34, IGHV4-38-2, IGHV4-39, IGHV4-4, IGHV4-59, IGHV4-61, IGHV5-10-1, IGHV5-51, IGHV6-1, IGHV7-4-1, IGHV7-81, IGHV8-51-1, IGKC, IGKJ1, IGKV1-12, IGKV1-13, IGKV1-16, IGKV1-17, IGKV1-27, IGKV1-33, IGKV1-37, IGKV1-39, IGKV1-5, IGKV1-6, IGKV1-8, IGKV1-9, IGKV1D-12, IGKV1D-13, IGKV1D-16, IGKV1D-17, IGKV1D-33, IGKV1D-37, IGKV1D-39, IGKV1D-42, IGKV1D-43, IGKV1D-8, IGKV2-24, IGKV2-28, IGKV2-29, IGKV2-30, IGKV2-40, IGKV2D-24
IGKV2D-26, IGKV2D-28, IGKV2D-29, IGKV2D-30, IGKV2D-40, IGKV3-11, IGKV3-15, IGKV3-20, IGKV3-7, IGKV3D-11, IGKV3D-15, IGKV3D-20, IGKV3D-7, IGKV4-1, IGKV5-2, IGKV6-21, IGKV6D-21, IGKV6D-41, IGLC1, IGLC2, IGLC3, IGLC6, IGLC7, IGLJ1, IGLV1-36, IGLV1-40, IGLV1-44, IGLV1-47, IGLV1-50, IGLV1-51, IGLV10-54, IGLV11-55, IGLV2-11, IGLV2-14, IGLV2-18, IGLV2-23, IGLV2-33, IGLV2-8, IGLV3-1, IGLV3-10, IGLV3-12, IGLV3-16, IGLV3-19, IGLV3-21, IGLV3-22, IGLV3-25, IGLV3-27, IGLV3-32, IGLV3-9, IGLV4-3
IGLV4-60, IGLV4-69, IGLV5-37, IGLV5-39, IGLV5-45, IGLV5-48, IGLV5-52, IGLV6-57, IGLV7-43, IGLV7-46, IGLV8-61, IGLV9-49, P0DOX2, P0DOX3, P0DOX4, P0DOX5, P0DOX6, P0DOX7, P0DOX8

Category: Immunoglobulin